AVPR1A: innate immunity interactions
Curated in InnateDB. Organism: Homo sapiens.

GRK5 physically associates with AVPR1A (physical association). coimmunoprecipitation, epithelial cell, ovary cell line, PMID 10858434